Reaction class: C1a-C1a:C1z+*-*+C8y:*-*; C1a-C1a:C1z+*-*+C8y:*-*; C1x-C8x:*-*:C1x+C1x-C8x+C8y; C1x-C8x:*-*:C1x+C1x-C8x+C8y; C1x-C8x:*-*:C1x+C2y-C8x+C8y; C1x-C8x:*-*:C1x+C2y-C8x+C8y; C1x-C8y:*-C1a:C1x+C1z-C8x+C8y; C1x-C8y:*-C1a:C1x+C1z-C8x+C8y; C1z-C8y:C1a-*:C1a+C1x+C2y-C1a+C8y+C8y; C1z-C8y:C1a-*:C1a+C1x+C2y-C1a+C8y+C8y
KEGG reaction class RC01901 (atom-type changes at the reaction centre, the different atoms and the matched atoms)

Substrate-product pairs
  beta-Carotene / Isorenieratene

Reactions
  beta-Carotene + 4 Acceptor <=> Isorenieratene + 4 Reduced acceptor (R07560)

Orthologs
  carotenoid phi-ring synthase / carotenoid chi-ring synthase [EC:1.3.99.39 1.3.99.40] (K09879)
